Selenocysteinyl-tRNA(Sec) biosynthesis in Methanoculleus marisnigri (strain ATCC 35101 / DSM 1498 / JR1)

Class: Aminoacyl-tRNA biosynthesis

Sub-pathway: L-seryl-tRNA(Sec) from L-serine and tRNA(Sec)
Step 1 of 1: Serine--tRNA ligase, gene serS (Memar_0811), UniProt A3CTP4, EC 6.1.1.11
  tRNA(Ser) + L-serine + ATP = L-seryl-tRNA(Ser) + AMP + diphosphate + H(+) [RHEA:12292]
  tRNA(Sec) + L-serine + ATP = L-seryl-tRNA(Sec) + AMP + diphosphate + H(+) [RHEA:42580]
  Location: Cytoplasm
  Evidence for the pathway: by sequence model
